gibberellin biosynthesis III (early C-13 hydroxylation)

Organism: Arabidopsis thaliana
Source: AraCyc PMN 17

Steps:
1. gibberellin A12 + a reduced [NADPH-hemoprotein reductase] + dioxygen => gibberellin A53 + an oxidized [NADPH-hemoprotein reductase] + H2O (EC 1.14.14; RXN1F-143)
   enzyme: enzyme, encoded by AT5G24910, AT5G24900
2. gibberellin A53 + 2-oxoglutarate + dioxygen => gibberellin44 (open lactone form) + CO2 + succinate (EC 1.14.11; RXN1F-167)
   enzyme: gibberellin 20-oxidase, encoded by GA20ox1 (AT4G25420); evidence: PMID 7630935, 2236013. Note: The isoform GA20OX1 of Arabidopsis thaliana gibberellin 20-oxidase (GA 20-oxidase) was expressed in E. coli. The bacterial cell lysate containing the recombinant GA 20-oxidase could convert GA12 mostly into GA15 and GA9 although GA24, as well as trace amounts of GA25. Additionally, GA20X1 was able to use GA53 as substrate albeit with lesser efficiency [PMID 7630935]. Nonetheless when GA53 was used as substrate, only GA44 was detected as a product of the reaction. This is in contrast to the activity of Pisum sativum gibberellin 20-oxidase, which could convert GA53 into several gibberellins of the early 13-hydroxylation branch of the gibberellin biosynthesis pathway. At the time of this review, this enzyme has not been further characterized.
   enzyme: gibberellin 20-oxidase, encoded by GA20ox2 (AT5G51810); evidence: PMID 7630935. Note: The isoform GA20OX2 of Arabidopsis thaliana gibberellin 20-oxidase (GA 20-oxidase) was expressed in E. coli. The bacterial cell lysate containing the recombinant GA 20-oxidase converts GA12 mostly into GA9 with only minute amounts of GA15, GA24 and GA25. Additionally, GA20X2 was able to use GA53 as substrate albeit with lesser efficiency [PMID 7630935]. Nonetheless when GA53 was used as substrate, only GA44 was detected as a product of the reaction. This is in contrast to the activity of Pisum sativum gibberellin 20-oxidase, which could convert GA53 into several gibberellins of the early 13-hydroxylation branch of the gibberellin biosynthesis pathway. At the time of this review, this enzyme has not been further characterized.
   enzyme: Gibberellin 20 oxidase 5, encoded by GA20ox5 (AT1G44090)
   enzyme: gibberellin 20-oxidase, encoded by GA20ox3 (AT5G07200); evidence: PMID 7630935. Note: The isoform GA20OX3 of Arabidopsis thaliana gibberellin 20-oxidase (GA 20-oxidase) was expressed in E. coli. The bacterial cell lysate containing the recombinant GA 20-oxidase efficiently converts GA12 mostly into GA9 (95%) as well as small amounts of GA25 (5%). Unlike the two Arabidopsis GA 20-oxidase GA20OX1 and GA20OX2, no traces of GA15 GA24 were detected [PMID 7630935]. Additionally, of the three Arabidopsis GA20X mentioned here, GA20OX3 was the only one that could convert GA53 relatively efficiently [PMID 7630935]. The conversion of GA53 led to the production of GA44 as well as small amounts of GA19 and GA20. At the time of this review, this enzyme has not been further characterized.
   enzyme: enzyme, encoded by AT4G23340
3. gibberellin44 (open lactone form) + 2-oxoglutarate + dioxygen => H2O + gibberellin A19 + succinate + CO2 (EC 1.14.11.12; RXN1F-168)
   enzyme: gibberellin 20-oxidase, encoded by GA20ox1 (AT4G25420); evidence: PMID 7630935, 2236013. Note: The isoform GA20OX1 of Arabidopsis thaliana gibberellin 20-oxidase (GA 20-oxidase) was expressed in E. coli. The bacterial cell lysate containing the recombinant GA 20-oxidase could convert GA12 mostly into GA15 and GA9 although GA24, as well as trace amounts of GA25. Additionally, GA20X1 was able to use GA53 as substrate albeit with lesser efficiency [PMID 7630935]. Nonetheless when GA53 was used as substrate, only GA44 was detected as a product of the reaction. This is in contrast to the activity of Pisum sativum gibberellin 20-oxidase, which could convert GA53 into several gibberellins of the early 13-hydroxylation branch of the gibberellin biosynthesis pathway. At the time of this review, this enzyme has not been further characterized.
   enzyme: Gibberellin 20 oxidase 2, encoded by GA20ox2 (AT5G51810); evidence: PMID 7630935. Note: The isoform GA20OX2 of Arabidopsis thaliana gibberellin 20-oxidase (GA 20-oxidase) was expressed in E. coli. The bacterial cell lysate containing the recombinant GA 20-oxidase converts GA12 mostly into GA9 with only minute amounts of GA15, GA24 and GA25. Additionally, GA20X2 was able to use GA53 as substrate albeit with lesser efficiency [PMID 7630935]. Nonetheless when GA53 was used as substrate, only GA44 was detected as a product of the reaction. This is in contrast to the activity of Pisum sativum gibberellin 20-oxidase, which could convert GA53 into several gibberellins of the early 13-hydroxylation branch of the gibberellin biosynthesis pathway. At the time of this review, this enzyme has not been further characterized.
   enzyme: Gibberellin 20 oxidase 5, encoded by GA20ox5 (AT1G44090)
   enzyme: gibberellin 20-oxidase, encoded by GA20ox3 (AT5G07200); evidence: PMID 7630935. Note: The isoform GA20OX3 of Arabidopsis thaliana gibberellin 20-oxidase (GA 20-oxidase) was expressed in E. coli. The bacterial cell lysate containing the recombinant GA 20-oxidase efficiently converts GA12 mostly into GA9 (95%) as well as small amounts of GA25 (5%). Unlike the two Arabidopsis GA 20-oxidase GA20OX1 and GA20OX2, no traces of GA15 GA24 were detected [PMID 7630935]. Additionally, of the three Arabidopsis GA20X mentioned here, GA20OX3 was the only one that could convert GA53 relatively efficiently [PMID 7630935]. The conversion of GA53 led to the production of GA44 as well as small amounts of GA19 and GA20. At the time of this review, this enzyme has not been further characterized.
   enzyme: gibberellin-44 dioxygenase, encoded by AT4G23340
4. gibberellin A19 + 2-oxoglutarate + dioxygen => H+ + gibberellin A20 + 2 CO2 + succinate (EC 1.14.11; RXN1F-169)
   enzyme: gibberellin 20-oxidase, encoded by GA20ox1 (AT4G25420); evidence: PMID 7630935, 2236013. Note: The isoform GA20OX1 of Arabidopsis thaliana gibberellin 20-oxidase (GA 20-oxidase) was expressed in E. coli. The bacterial cell lysate containing the recombinant GA 20-oxidase could convert GA12 mostly into GA15 and GA9 although GA24, as well as trace amounts of GA25. Additionally, GA20X1 was able to use GA53 as substrate albeit with lesser efficiency [PMID 7630935]. Nonetheless when GA53 was used as substrate, only GA44 was detected as a product of the reaction. This is in contrast to the activity of Pisum sativum gibberellin 20-oxidase, which could convert GA53 into several gibberellins of the early 13-hydroxylation branch of the gibberellin biosynthesis pathway. At the time of this review, this enzyme has not been further characterized.
   enzyme: Gibberellin 20 oxidase 5, encoded by GA20ox5 (AT1G44090)
   enzyme: gibberellin 20-oxidase, encoded by GA20ox3 (AT5G07200); evidence: PMID 7630935. Note: The isoform GA20OX3 of Arabidopsis thaliana gibberellin 20-oxidase (GA 20-oxidase) was expressed in E. coli. The bacterial cell lysate containing the recombinant GA 20-oxidase efficiently converts GA12 mostly into GA9 (95%) as well as small amounts of GA25 (5%). Unlike the two Arabidopsis GA 20-oxidase GA20OX1 and GA20OX2, no traces of GA15 GA24 were detected [PMID 7630935]. Additionally, of the three Arabidopsis GA20X mentioned here, GA20OX3 was the only one that could convert GA53 relatively efficiently [PMID 7630935]. The conversion of GA53 led to the production of GA44 as well as small amounts of GA19 and GA20. At the time of this review, this enzyme has not been further characterized.
   enzyme: enzyme, encoded by AT4G23340
5. gibberellin A20 + 2-oxoglutarate + dioxygen => gibberellin A1 + succinate + CO2 (EC 1.14.11.15; RXN1F-170)
   enzyme: gibberellin20 3-oxidase, encoded by GA3ox2 (AT1G80340); evidence: PMID 9836749. Note: The Arabidopsis thaliana GA4H gene was isolated through sequence similarity with another Arabidopsis gibberellin 3-oxidase (GA3ox1). The gene was heterologously expressed in E. coli. The recombinant protein was said by the authors to catalyze the conversion of both GA9 and GA20, although the data was not shown [PMID 9836749].
   enzyme: gibberellin 3beta-dioxygenase, encoded by AT4G21690, AT1G14120, AT5G51310
   enzyme: gibberellin 3-oxidase, encoded by AT1G80330; evidence: PMID 16181493. Note: The Arabidopsis thaliana GA3ox4 gene was expressed in E.coli and shown to encode for a gibberellin (GA) 3-oxidase (AtGA3OX4). Cell lysates of E.coli expressing GA3ox4 could catalyze the 3β-hydroxylation of GA20 to GA1 [PMID 16181493]. The enzyme was purified and shown to have a Km and Vmax values of 0.82 μM and 52,500 pkat.mg^-1 (GA20) [PMID 16181493]. Triton X-100 was shown to be inhibitory (that effect disappears upon dilution). The protein is amenable to concentration and can be frozen at -70 ºC without loss of activity.
   enzyme: gibberellin 3-oxidase, encoded by GA3ox1 (AT1G15550); evidence: PMID 2236013, 9625708. Note: The GA4 gene was isolated from floral apices of the ga1-2 mutant of Arabidopsis thaliana L. Heynh. This gene was shown to encode a gibberellin 3β-hydroxylase (GA3OX). The recombinant GA 3β-oxidase was expressed in E. coli, the bacterial cell lysates of which was used to assess the conversion efficiency of the protein towards a number of radiolabeled gibberellins (GAs) [PMID 9625708]. Of the various GAs tested GA9 was the preferred substrate, which is consistent with the predominance of non-13-hydroxylated GAs in Arabidopsis. GA3OX was also shown to efficiently convert GA20 and to a lesser extent GA15, GA24 and GA44 [PMID 9625708]. Interestingly, the closed lactone form of GA15 was hydroxylated almost as efficiently as GA20 (see reaction gibberellin A15 (closed lactone form) + dioxygen + 2-oxoglutarate => gibberellin A37 (closed lactone form) + succinate + CO2), while the open lactone was a poor substrate [PMID 9625708]. In general, C19-GAs are much better substrates for GA3OX than C19-GAs.
6. gibberellin A19 + 2-oxoglutarate + dioxygen => H+ + gibberellin A17 + succinate + CO2 (EC 1.14.11; RXN1F-101)
   no enzyme is linked to this step in the database
   follows step 3
7. H+ + gibberellin44 (open lactone form) + 2-oxoglutarate + dioxygen => gibberellin A38 + succinate + CO2 + H2O (EC 1.14.20; RXN-6524)
   enzyme: gibberellin 3-oxidase, encoded by GA3ox1 (AT1G15550); evidence: PMID 2236013, 9625708. Note: The GA4 gene was isolated from floral apices of the ga1-2 mutant of Arabidopsis thaliana L. Heynh. This gene was shown to encode a gibberellin 3β-hydroxylase (GA3OX). The recombinant GA 3β-oxidase was expressed in E. coli, the bacterial cell lysates of which was used to assess the conversion efficiency of the protein towards a number of radiolabeled gibberellins (GAs) [PMID 9625708]. Of the various GAs tested GA9 was the preferred substrate, which is consistent with the predominance of non-13-hydroxylated GAs in Arabidopsis. GA3OX was also shown to efficiently convert GA20 and to a lesser extent GA15, GA24 and GA44 [PMID 9625708]. Interestingly, the closed lactone form of GA15 was hydroxylated almost as efficiently as GA20 (see reaction gibberellin A15 (closed lactone form) + dioxygen + 2-oxoglutarate => gibberellin A37 (closed lactone form) + succinate + CO2), while the open lactone was a poor substrate [PMID 9625708]. In general, C19-GAs are much better substrates for GA3OX than C19-GAs.
   follows step 2

Genes (15): CYP714A1, CYP714A2, GA20OX1, GA20OX2, GA20OX5, GA20OX3, AT4G23340, GA3OX2, GA3OX3, GA3OX4, AT1G14120, AT5G51310, GA3OX1, AT3G19010, AT1G14130

Identifier: PWY-5035
Pathway class: Gibberellin biosynthesis
Linked pathways: gibberellin A12 -> gibberellin A₁₂ biosynthesis
References: PMID 5638147, 12475622

Summary:
Supporting evidence for this pathway in Arabidopsis thaliana col: The expected taxonomic range of the pathway includes Arabidopsis thaliana col, and, enzyme(s) that catalyzes one or more of the key reactions in this pathway were predicted in Arabidopsis thaliana col. Summary from MetaCyc: General Background At the time of this review, 136 fully characterized gibberellins (starting with GA1 [PMID 5638147]) have been identified in more than a hundred vascular plant species, seven bacteria and seven fungi [PMID 11986764]. Of these gibberellins only a few have biological activity. Many of the GAs identified early in the history of the discovery of these hormones are the ones which possess the highest biological activity. These include GA1, GA3, GA4, GA5, GA6 and GA7. GA1 is the most active GA for stem elongation in Zea mays and Pisum sativum, while GA4 is the most active GA in Cucurbitaceae and in Arabidopsis thaliana. GA3 (gibberellic acid), on the other hand, has been identified in more than 40 plants and is the major GA in the fungus Gibberella fujikuroi. GA3 is used commercially to promote seed germination, stem elongation and fruit growth. In Lolium, GA5 and GA6 have been shown to enhance flowering, whilst GA1 and GA4 enhanced stem elongation [PMID 12475622]. Gibberellins are diterpenes which, in higher plants, are synthesized in the plastids from glyceraldehyde-3-phosphate and pyruvate via the isopentenyl diphosphate (IPP). They all have either 19 or 20 carbon units grouped into either four or five ring systems (see gibberellin A12 and gibberellin A9, respectively). The fifth ring is a lactone ring. GAs containing a tetracyclic ent-gibberellane structure (gibberellin A12) are called C20-GAs, whereas GAs containing a pentacyclic 20-nor-ent-gibberellane structure (gibberellin A9) are called C19-GAs. C20-GAs do not usually have biological activity but can be metabolized to active C19-GAs (note that not all C19-GAs are bioactive). Gibberellins are believed to be synthesized in young tissues of the shoot and also the developing seed. It is uncertain whether young root tissues also produce gibberellins. There is also some evidence that leaves may be the source of some biosynthesis.Active gibberellins show many physiological effects, each depending on the type of gibberellin present as well as the species of plant. Some of the physiological processes stimulated by gibberellins are: i) stimulation of stem elongation by stimulating cell division and elongation, ii) stimulation of bolting/flowering in response to long days, iii) interruption of seed dormancy in plants requiring stratification or light to induce germination, iv) stimulation of enzyme production (α-amylases) in germinating cereal grains for mobilization of seed reserves, v) induction of maleness in dioecious flowers (sex expression), vi) parthenocarpic (seedless) fruit development, and vii) delay of senescence in leaves and citrus fruits. Certain commercial chemicals which are used to stunt growth do so in part because they block the synthesis of gibberellins. Some of these chemicals are phosphon D, AMO-1618, cycocel, ancymidol and paclobutrazol (more inhibitors of GA biosynthesis can be found in ). During active growth, the plant will maintain gibberellin homeostasis by metabolizing most gibberellins by rapid hydroxylation to inactive conjugates. Active gibberellin A3 is degraded much slower which helps to explain the symptoms observed in the disease bakanae caused by the rice pathogen Gibberella fujikuroi. This pathogen produces large amounts of GA3 which it secretes. Inactive conjugates might be stored or translocated via the phloem and xylem before their release (activation) at the proper time and in the proper tissue. About This Pathway GA12, the first true gibberellin is synthesized in plastids (see gibberellin A₁₂ biosynthesis). It is then further oxidized in the cytosol to a wide range of gibberellins. Depending on the sequence of hydroxylation at the 3β- and 13-positions, parallel pathways branch from GA12 to the C19-GAs, the number and prevalence of these branch pathways varying from species to species. The presence of the early 13-hydroxylation branch pathway, a pathway originating from GA12 via GA53 and leading to the hydroxylated C19 GA1 has been demonstrated in many species including maize, rice, pea and Arabidopsis thaliana [PMID 10557253, 11117879, 9154988, 7630935]. So far, however, there is no evidence that these gibberellins exist in Bryophyta or green algae [PMID 18930434]. Enzymes: The reactions of this pathway are catalyzed by 2-oxoglutarate-dependent dioxygenases. The first step of this pathway is performed by a gibberellin 13-hydroxylase. This enzyme allows for the conversion of GA12 to GA53. The following enzyme of this pathway, gibberellin 20-oxidase, catalyzes the removal of C-20, thereby forming the C19-skeleton in GA20. This enzyme performs the sequential oxidation of C-20 to the alcohol and aldehyde, followed by the removal of the C atom through formation of the 4, 10-lactone ring. The alcohol intermediate (GA44) must be in its open lactone form (free alcohol) to be catalyzed by the enzyme. It is however extracted from plants in its closed δ-lactone form (gibberellin A44 (closed lactone form)) which is no longer oxidized by GA20-oxidases. Although it is not certain whether this form occurs naturally in planta or is an artifact of the extraction procedure, it is interesting to note that spinach cell-free extracts contain an enzyme able to catalyze the conversion of the δ-lactone form to its free alcohol form. Additional oxidation reactions leading to the formation of growth-active GAs such as GA1 are performed by gibberellin 3-oxidases which, depending on the species, are varyingly regiospecific.
